BRPF3 (bromodomain and PHD finger containing, 3)
Signalling relations curated in SPIKE. Organism: Homo sapiens.

- Interacts with: PIK3R1 [PMID 17474147]; NCK1 [PMID 17474147]; FYN [PMID 17474147]; ABL1 [PMID 17474147]